Possible Homo sapiens genes, matched automatically to the figure's text: MAPKAP1, IL2RA, MLST8, TRD, TRG, MTOR, CD36, FOXP3, RICTOR, TRA, TRB, RPTOR

Caption: (A) In Tregs, TCR and IL-2 signaling promotes Treg proliferation and function by activating mTORC1-dependent lipid biosynthesis, particularly the mevalonate pathway. mTORC1 also promotes Treg function through inhibition of mTORC2 activity. VAT-associated Tregs exhibit increased expression of PPAR-γ, which promotes fatty acid metabolism and hence stimulates the accumulation and suppressive phenotypes of Tregs residing in adipose tissue. (B) In conventional T cells, mTOR signaling inhibits Foxp3 induction partly by inducing HIF1α expression and HIF1α-dependent glycolysis. mTOR signaling promotes TH1, TH2, TH17 and effector CD8+ T cell differentiation. However, mTORC1 signaling negatively regulates memory CD8+ T cell differentiation. Whether and how mTOR signaling controls Tfh differentiation is currently unknown.
Paper: Metabolic control of regulatory T cell development and function. Hu Zeng, et al. Trends Immunol. ;36(1):3-12. PMC4280284, F3a
Pathway figure: Metabolic control of regulatory T cell development and function
